RPL24: pathway-derived functional interactions
Reactome functional interaction network. Organism: Homo sapiens.

RPL24 acts on [catalysis, same complex, shared input] EEF1A1.
RPL24 acts on [catalysis] EIF2S1, EIF2S2, EIF2S3.
RPL24 acts on and is acted on by [catalysis, same complex, shared input] FAU, RPL10, RPL10A, RPL11, RPL12, RPL13, RPL13A, RPL14, RPL15, RPL17, RPL18, RPL18A, RPL19, RPL21, RPL22, RPL23, RPL23A, RPL26, RPL27, RPL27A, RPL28, RPL29, RPL3, RPL30, RPL31, RPL32, RPL34, RPL35, RPL35A, RPL36, RPL36A, RPL37, RPL37A, RPL38, RPL39, RPL4, RPL41, RPL5, RPL6, RPL7, RPL7A, RPL8, RPL9, RPLP0, RPLP1, RPLP2, RPS10, RPS11, RPS12, RPS13, RPS14, RPS15, RPS15A, RPS16, RPS17, RPS18, RPS19, RPS2, RPS20, RPS21, RPS23, RPS24, RPS25, RPS26, RPS27, RPS27A, RPS28, RPS29, RPS3, RPS3A, RPS4X, RPS4Y1, RPS5, RPS6, RPS7, RPS8, RPS9, RPSA, UBA52.
RPL24 is acted on by [activation] DNAJC3, GRSF1.
RPL24 is acted on by [catalysis, same complex, shared input] SECISBP2.
RPL24 is acted on by [catalysis] SEC11A, SEC11C, SPCS1, SPCS2, SPCS3.
RPL24 is functionally linked, without direction, to [same complex, shared input] CASC3, DDOST, EEFSEC, EIF4A3, EIF4G1, EIF5B, ETF1, GSPT1, GSPT2, IMPACT, MAGOH, MAGOHB, NCBP1, NCBP2, PABPC1, PPP2CA, PPP2R1A, PPP2R2A, RBM8A, RNPS1, RPN1, RPN2, SEC61B, SEC61G, SMG1, SMG5, SMG6, SMG7, SMG8, SMG9, SRP14, SRP19, SRP54, SRP68, SRP72, SRP9, SRPRA, SRPRB, SSR1, SSR2, SSR3, SSR4, TRAM1, UPF1, UPF2, UPF3A, UPF3B.
RPL24 is functionally linked, without direction, to [same complex] EIF2AK4, GCN1.
RPL24 is functionally linked, without direction, to [shared input] DCP1A, EEF2, EIF1AX, PNRC2.